Regulon: Fur regulon
Organism: Escherichia coli K-12 MG1655
Source: RegulonDB 14.5 (part 4 of 4)
Regulator type: transcription factor
Targets: 283 genes (77 activated, 193 repressed, 11 both)
Site symmetry: inverted-repeat
Sequences: binding site in capitals, flanks in lower case
The transcriptional activator FUR, for "Ferric Uptake Regulation," is capable of controlling its own synthesis and controls the transcription of genes involved in iron homeostasis and a minor sigma factor that initiates transcription of ferric citrate transport genes in response to the presence of periplasmic iron(III) dicitrate. This regulator also participates in the regulation of transcription of many other genes involved in different cellular functions, including the following: flagellum chemotaxis methionine biosynthesis acid and oxidative stresses metal ion stress resistance to cobalt and nickel [] the tricarboxylic acid cycle glycolysis and gluconeogenesis respiration porins purine metabolism 2,3-dihydroxybenzoate biosynthesis and phage DNA packaging. Based on transcriptome analysis, expression levels of a set of genes regulated by Fur change substantially in response to antibiotic treatment [] Iron homeostasis influences the evolution of ciprofloxacin resistance [] FUR is a transcriptional repressor but also can be an activator; the positive regulation of this regulator is mediated by the indirect effect of RhyB, which is an antisense small RNA FUR is a sensor of the concentration of intracellular iron, and the genetic repression occurs when the physiological inducer, iron (Fe2+), binds to FUR.
Encoded by: fur
Also called: Fur
Active forms: Fur, [2Fe-2S] cluster DNA-binding transcriptional dual regulator
Effectors that activate it: Fe2+
Effectors bound in the interactions listed: [2Fe-2S] cluster

Regulated transcription units and genes:
- fur (promoter furpa, sigma70): fur, DNA-binding transcriptional dual regulator Fur
    repressor when bound to [2Fe-2S] cluster, site ggcgtggcaaTTCTATAATGATACGCATTatctcaagag at -7.0 from the transcription start; strong evidence (a person inferred or reviewed a computer inference of sequence function based on similarity to a consensus sequence.; binding of purified proteins). PMID 10411720, 17921503, 2836193
    repressor when bound to [2Fe-2S] cluster, site gcaattctatAATGATACGCATTATCTCAagagcaaatt at -1.0 from the transcription start; strong evidence (a person inferred or reviewed a computer inference of sequence function based on similarity to a consensus sequence.; binding of purified proteins). PMID 17921503
- flhDC (promoter flhDp, sigma70): flhD, DNA-binding transcriptional dual regulator FlhD; flhC, DNA-binding transcriptional dual regulator FlhC
    repressor when bound to [2Fe-2S] cluster, site caactattctAATGCTAATTATTTTTTACcggggcttcc at 115.0 from the transcription start; weak evidence (automated inference based on similarity to consensus sequences). PMID 8107138
- purR (promoter purRp, sigma70): purR, DNA-binding transcriptional repressor PurR
    repressor when bound to [2Fe-2S] cluster, site cgtcatttatAATGATAAGTGTTTTTACCacttcccctt at -49.0 from the transcription start; weak evidence (automated inference based on similarity to consensus sequences). PMID 8107138
- tonB (promoter tonBp, sigma70): tonB, Ton complex subunit TonB
    activator when bound to [2Fe-2S] cluster, site gtcttgccttATTGAATATGATTGCTATTtgcatttaaa at -25.0 from the transcription start; strong evidence (a person inferred or reviewed a computer inference of sequence function based on similarity to a consensus sequence.; binding of purified proteins; automated inference based on similarity to consensus sequences; chip-seq evidence used in manual assertion). PMID 17921503, 26670385, 10411720, 8022270
    repressor when bound to [2Fe-2S] cluster, site gccttattgaATATGATTGCTATTTGCATTTaaaatcgaga at -19.0 from the transcription start; confirmed evidence (a person inferred or reviewed a computer inference of sequence function based on similarity to a consensus sequence.; binding of purified proteins; chip-exo evidence used in manual assertion; high-throughput chip-seq evidence; binding of cellular extracts; high-throughput rna-seq evidence; chip-seq evidence used in manual assertion). PMID 17921503, 25222563, 37240425, 26670385, 10411720, 8022270
    repressor when bound to [2Fe-2S] cluster, site gtttttctacTGAAATGATTATGACTTCAatgacccttg at 26.0 from the transcription start; strong evidence (chip-exo evidence used in manual assertion; binding of cellular extracts; high-throughput rna-seq evidence; chip-seq evidence used in manual assertion). PMID 25222563, 26670385, 8022270
    repressor when bound to [2Fe-2S] cluster, site attgaatatgATTGCTATTTGCATTTAAAatcgagacct at -15.0 from the transcription start; confirmed evidence (a person inferred or reviewed a computer inference of sequence function based on similarity to a consensus sequence.; binding of purified proteins; chip-exo evidence used in manual assertion; high-throughput rna-seq evidence; chip-seq evidence used in manual assertion). PMID 17921503, 25222563, 37026477, 26670385
- fecIR (promoter fecIp, sigma70): fecI, RNA polymerase sigma factor FecI; fecR, ferric citrate regulator FecR
    repressor when bound to [2Fe-2S] cluster, site tatttccaatTGTAATGATAACCATTCTCatattaatat at -7.0 from the transcription start; confirmed evidence (automated inference based on similarity to consensus sequences; site mutation; binding of purified proteins; chip-exo evidence used in manual assertion; chip-seq evidence used in manual assertion; gene expression analysis; high-throughput rna-seq evidence). PMID 11114913, 12860393, 17921503, 25222563, 37026477, 37240425, 26670385
    repressor when bound to [2Fe-2S] cluster, site acaattttatTTCCAATTGTAATGATAACcattctcata at -14.0 from the transcription start; confirmed evidence (binding of purified proteins; chip-exo evidence used in manual assertion; chip-seq evidence used in manual assertion; a person inferred or reviewed a computer inference of sequence function based on similarity to a consensus sequence.; high-throughput rna-seq evidence). PMID 12860393, 17921503, 25222563, 37026477, 37240425, 2836368, 9575233, 26670385
    repressor when bound to [2Fe-2S] cluster, site ttttatttccAATTGTAATGATAACCATTctcatattaa at -10.0 from the transcription start; confirmed evidence (a person inferred or reviewed a computer inference of sequence function based on similarity to a consensus sequence.; binding of purified proteins; chip-exo evidence used in manual assertion; chip-seq evidence used in manual assertion; high-throughput rna-seq evidence). PMID 17921503, 25222563, 37026477, 37240425, 26670385
    repressor when bound to [2Fe-2S] cluster, site ccaattgtaaTGATAACCATTCTCAtattaatatg at -4.0 from the transcription start; confirmed evidence (a person inferred or reviewed a computer inference of sequence function based on similarity to a consensus sequence.; binding of purified proteins; chip-exo evidence used in manual assertion; high-throughput chip-exo evidence; chip-seq evidence used in manual assertion; high-throughput rna-seq evidence). PMID 17921503, 25222563, 37026477, 37240425, 26670385
- fumB (promoter fumBp, sigma70): fumB, fumarase B
    activator when bound to [2Fe-2S] cluster; weak evidence (gene expression analysis). PMID 9418241
- fepA-entD (promoter fepAp, sigma70): fepA, ferric enterobactin outer membrane transporter; entD, phosphopantetheinyl transferase EntD
    repressor when bound to [2Fe-2S] cluster, site attgattgcaGAAATATATTGATAATATTattgataact at -18.0 from the transcription start; confirmed evidence (a person inferred or reviewed a computer inference of sequence function based on similarity to a consensus sequence.; binding of purified proteins; chip-exo evidence used in manual assertion; high-throughput chip-exo evidence; gene expression analysis; high-throughput rna-seq evidence; chip-seq evidence used in manual assertion). PMID 17921503, 21272324, 32576675, 32813023, 37026477, 26670385, 10411720, 25222563
    repressor when bound to [2Fe-2S] cluster, site gcagaaatatATTGATAATATTATTGATAactatttgca at -11.0 from the transcription start; confirmed evidence (a person inferred or reviewed a computer inference of sequence function based on similarity to a consensus sequence.; automated inference based on similarity to consensus sequences; binding of purified proteins; chip-exo evidence used in manual assertion; gene expression analysis; high-throughput rna-seq evidence; chip-seq evidence used in manual assertion). PMID 15659676, 17921503, 21272324, 32576675, 32813023, 37026477, 26670385, 10411720, 25222563
    repressor when bound to [2Fe-2S] cluster, site atatattgatAATATTATTGATAACTATTtgcatttgca at -5.0 from the transcription start; confirmed evidence (a person inferred or reviewed a computer inference of sequence function based on similarity to a consensus sequence.; automated inference based on similarity to consensus sequences; binding of purified proteins; chip-exo evidence used in manual assertion; gene expression analysis; high-throughput rna-seq evidence; chip-seq evidence used in manual assertion). PMID 15659676, 17921503, 21272324, 32576675, 32813023, 37026477, 26670385, 10411720, 25222563
    repressor when bound to [2Fe-2S] cluster, site ttgataatatTATTGATAACTATTTGCATTTgcaatagcgt at 2.0 from the transcription start; confirmed evidence (a person inferred or reviewed a computer inference of sequence function based on similarity to a consensus sequence.; binding of purified proteins; chip-exo evidence used in manual assertion; high-throughput chip-exo evidence; chip-seq evidence used in manual assertion; gene expression analysis; high-throughput rna-seq evidence). PMID 15659676, 17921503, 21272324, 32576675, 32813023, 37026477, 26670385, 10411720, 25222563, 37240425
    repressor when bound to [2Fe-2S] cluster, site attattgataACTATTTGCATTTGCAATAgcgtaatggc at 9.0 from the transcription start; confirmed evidence (a person inferred or reviewed a computer inference of sequence function based on similarity to a consensus sequence.; automated inference based on similarity to consensus sequences; binding of purified proteins; chip-exo evidence used in manual assertion; gene expression analysis; high-throughput rna-seq evidence; chip-seq evidence used in manual assertion). PMID 11101675, 17921503, 21272324, 32576675, 32813023, 37026477, 26670385, 10411720, 15659676, 25222563, 8021177
- cyoABCDE (promoter cyoAp, sigma70): cyoA, cytochrome bo3 subunit 2; cyoB, cytochrome bo3 subunit 1; cyoC, cytochrome bo3 subunit 3; cyoD, cytochrome bo3 subunit 4; cyoE, heme O synthase
    repressor when bound to [2Fe-2S] cluster, site gttgtcactcTAATGATAATTATTTGTTAaataattgtt at -213.0 from the transcription start; weak evidence (automated inference based on similarity to consensus sequences; gene expression analysis). PMID 21272324, 8107138
- sdhCDAB-sucABCD-sdhX (promoter sdhCp, sigma70): sdhC, succinate:quinone oxidoreductase, membrane protein SdhC; sdhD, succinate:quinone oxidoreductase, membrane protein SdhD; sdhA, succinate:quinone oxidoreductase, FAD binding protein; sdhB, succinate:quinone oxidoreductase, [Fe-S] cluster binding protein; b0725; sucA, subunit of E1(0) component of 2-oxoglutarate dehydrogenase; sucB, 2-oxoglutarate dehydrogenase E2 subunit; sucC, succinyl-CoA synthetase subunit β; sucD, succinyl-CoA synthetase subunit α; sdhX, small regulatory RNA SdhX
    activator when bound to [2Fe-2S] cluster, site ctatatgtagGTTAATTGTAATGATTTTGtgaacagcct at -34.0 from the transcription start; strong evidence (automated inference based on similarity to consensus sequences; gene expression analysis; chip-seq evidence used in manual assertion). PMID 15659676, 21272324, 26670385
- yhhY (promoter yhhYp, sigma70): yhhY, N-acetyltransferase YhhY
    activator when bound to [2Fe-2S] cluster, site gcgagacaatAATAATCATTCTCATTCGCacttgtccaa at -77.0 from the transcription start; strong evidence (automated inference based on similarity to consensus sequences; a person inferred or reviewed a computer inference of sequence function based on similarity to a consensus sequence.; chip-exo evidence used in manual assertion; gene expression analysis; high-throughput rna-seq evidence; chip-seq evidence used in manual assertion). PMID 11101675, 11917098, 37026477, 26670385, 25222563
- nohA-stfQ-tfaQ (promoter nohAp, sigma70): nohA, Qin prophage; putative prophage DNA-packaging protein NohA; stfQ, Qin prophage; putative prophage side tail fiber protein StfQ; tfaQ, Qin prophage; putative tail fiber assembly protein TfaQ
    repressor when bound to [2Fe-2S] cluster, site gtgatatgtaGATGATAATCATTATCACTttacgggtcc at 4.0 from the transcription start; confirmed evidence (a person inferred or reviewed a computer inference of sequence function based on similarity to a consensus sequence.; binding of purified proteins; gene expression analysis; chip-seq evidence used in manual assertion). PMID 11101675, 17921503, 26670385
    repressor when bound to [2Fe-2S] cluster, site ttgtgatatgTAGATGATAATCATTATCActttacgggt at 2.0 from the transcription start; strong evidence (a person inferred or reviewed a computer inference of sequence function based on similarity to a consensus sequence.; gene expression analysis; chip-seq evidence used in manual assertion). PMID 11101675, 26670385
- mntH (promoter mntHp, sigma70): mntH, Mn(2+):H(+) symporter
    repressor when bound to [2Fe-2S] cluster, site ccatttaaatGAATTTGATAATCATTCTcgtttggcat at -31.5 from the transcription start; strong evidence (a person inferred or reviewed a computer inference of sequence function based on similarity to a consensus sequence.; automated inference based on similarity to consensus sequences; chip-exo evidence used in manual assertion; high-throughput chip-seq evidence; inferred from genetic interaction; high-throughput rna-seq evidence; chip-seq evidence used in manual assertion). PMID 11466284, 12029030, 25222563, 37026477, 37240425, 26670385
- entS (promoter entSp1, sigma70): entS, enterobactin exporter EntS
    activator when bound to [2Fe-2S] cluster, site cttccatgatAATGAAATTAATTATCGTTatcgatctta at -44.0 from the transcription start; confirmed evidence (a person inferred or reviewed a computer inference of sequence function based on similarity to a consensus sequence.; binding of purified proteins; chip-exo evidence used in manual assertion; chip-seq evidence used in manual assertion; gene expression analysis; high-throughput rna-seq evidence). PMID 11222606, 12367523, 17921503, 25222563, 37240425, 26670385, 1787794
    repressor when bound to [2Fe-2S] cluster, site cttccatgatAATGAAATTAATTATCGTTatcgatctta at -44.0 from the transcription start; confirmed evidence (a person inferred or reviewed a computer inference of sequence function based on similarity to a consensus sequence.; binding of purified proteins; chip-exo evidence used in manual assertion; chip-seq evidence used in manual assertion; gene expression analysis; high-throughput rna-seq evidence). PMID 11222606, 12367523, 17921503, 25222563, 37240425, 26670385, 1787794
    activator when bound to [2Fe-2S] cluster, site tacgaacttcCATGATAATGAAATTAATTatcgttatcg at -50.0 from the transcription start; confirmed evidence (a person inferred or reviewed a computer inference of sequence function based on similarity to a consensus sequence.; binding of purified proteins; chip-exo evidence used in manual assertion; high-throughput rna-seq evidence; chip-seq evidence used in manual assertion). PMID 25222563, 37240425, 26670385, 17921503
    repressor when bound to [2Fe-2S] cluster, site tacgaacttcCATGATAATGAAATTAATTatcgttatcg at -50.0 from the transcription start; confirmed evidence (a person inferred or reviewed a computer inference of sequence function based on similarity to a consensus sequence.; binding of purified proteins; chip-exo evidence used in manual assertion; high-throughput rna-seq evidence; chip-seq evidence used in manual assertion). PMID 25222563, 37240425, 26670385, 17921503
    activator when bound to [2Fe-2S] cluster, site ataatgaaatTAATTATCGTTATCGatcttatttg at -38.0 from the transcription start; confirmed evidence (a person inferred or reviewed a computer inference of sequence function based on similarity to a consensus sequence.; binding of purified proteins; chip-exo evidence used in manual assertion; high-throughput chip-exo evidence; high-throughput rna-seq evidence; chip-seq evidence used in manual assertion). PMID 25222563, 37240425, 26670385, 17921503, 37026477
    repressor when bound to [2Fe-2S] cluster, site ataatgaaatTAATTATCGTTATCGatcttatttg at -38.0 from the transcription start; confirmed evidence (a person inferred or reviewed a computer inference of sequence function based on similarity to a consensus sequence.; binding of purified proteins; chip-exo evidence used in manual assertion; high-throughput chip-exo evidence; high-throughput rna-seq evidence; chip-seq evidence used in manual assertion). PMID 25222563, 37240425, 26670385, 17921503, 37026477
    activator when bound to [2Fe-2S] cluster, site tgaaattaatTATCGTTATCGATCTTATTtggatatgtt at -32.0 from the transcription start; confirmed evidence (a person inferred or reviewed a computer inference of sequence function based on similarity to a consensus sequence.; binding of purified proteins; chip-exo evidence used in manual assertion; high-throughput rna-seq evidence; chip-seq evidence used in manual assertion). PMID 25222563, 37240425, 26670385, 17921503
    repressor when bound to [2Fe-2S] cluster, site tgaaattaatTATCGTTATCGATCTTATTtggatatgtt at -32.0 from the transcription start; confirmed evidence (a person inferred or reviewed a computer inference of sequence function based on similarity to a consensus sequence.; binding of purified proteins; chip-exo evidence used in manual assertion; high-throughput rna-seq evidence; chip-seq evidence used in manual assertion). PMID 25222563, 37240425, 26670385, 17921503
- gpmA (promoter gpmAp, sigma70): gpmA, 2,3-bisphosphoglycerate-dependent phosphoglycerate mutase
    repressor when bound to [2Fe-2S] cluster, site ggcaatataaTGAGAATTATTATCAttaaaagatg at 3.0 from the transcription start; confirmed evidence (automated inference based on similarity to consensus sequences; a person inferred or reviewed a computer inference of sequence function based on similarity to a consensus sequence.; binding of purified proteins; chip-exo evidence used in manual assertion; high-throughput chip-exo evidence; chip-seq evidence used in manual assertion; gene expression analysis; high-throughput rna-seq evidence). PMID 11101675, 17921503, 25222563, 37026477, 26670385, 37240425
    repressor when bound to [2Fe-2S] cluster, site gcaatataatGAGAATTATTATCATTAAAagatgatttg at 6.0 from the transcription start; strong evidence (automated inference based on similarity to consensus sequences; chip-exo evidence used in manual assertion; high-throughput chip-exo evidence; a person inferred or reviewed a computer inference of sequence function based on similarity to a consensus sequence.; chip-seq evidence used in manual assertion; gene expression analysis; high-throughput rna-seq evidence). PMID 11101675, 25222563, 37026477, 26670385, 37240425
- ygaC (promoter ygaCp): ygaC, DUF2002 domain-containing protein YgaC
    repressor when bound to [2Fe-2S] cluster, site aatatatagcAAATAGTGGTCGAAATTACcctggatatg at -5.0 from the transcription start; strong evidence (automated inference based on similarity to consensus sequences; chip-exo evidence used in manual assertion; gene expression analysis). PMID 11101675, 21338418, 37026477
- fhuE (promoter fhuEp): fhuE, ferric coprogen/ferric rhodotorulic acid outer membrane transporter
    repressor when bound to [2Fe-2S] cluster, site caaatatgaaTGCGTATATTTCTCAtttgcattta at -10.0 from the transcription start; strong evidence (automated inference based on similarity to consensus sequences; chip-exo evidence used in manual assertion; a person inferred or reviewed a computer inference of sequence function based on similarity to a consensus sequence.; high-throughput chip-exo evidence; high-throughput chip-seq evidence; high-throughput rna-seq evidence; chip-seq evidence used in manual assertion). PMID 25222563, 37026477, 37240425, 26670385, 10411720
    repressor when bound to [2Fe-2S] cluster, site tcatttgcatTTACAAACAAAATTATTCGcacactaaat at 15.0 from the transcription start; strong evidence (a person inferred or reviewed a computer inference of sequence function based on similarity to a consensus sequence.; chip-exo evidence used in manual assertion; high-throughput rna-seq evidence; chip-seq evidence used in manual assertion). PMID 25222563, 37026477, 2162465, 26670385, 10411720
- sufABCDSE (promoter sufAp, sigma70): sufA, iron-sulfur cluster insertion protein SufA; sufB, Fe-S cluster scaffold complex subunit SufB; sufC, Fe-S cluster scaffold complex subunit SufC; sufD, Fe-S cluster scaffold complex subunit SufD; sufS, L-cysteine desulfurase; sufE, sulfur carrier protein SufE
    repressor when bound to [2Fe-2S] cluster, site tgggttgaacTGATAATCATTATCACTAacatgctgtt at -20.0 from the transcription start; confirmed evidence (site mutation; a person inferred or reviewed a computer inference of sequence function based on similarity to a consensus sequence.; binding of purified proteins; chip-exo evidence used in manual assertion; high-throughput chip-seq evidence; gene expression analysis; high-throughput rna-seq evidence; chip-seq evidence used in manual assertion). PMID 15009899, 15101990, 16824106, 25222563, 32415118, 37026477, 37240425, 26670385, 12089140, 25266384
- metJ (promoter metJp2, sigma70): metJ, DNA-binding transcriptional repressor MetJ
    repressor when bound to [2Fe-2S] cluster, site tagccgttaaAATTATATGCATTATCACGccgacaggtg at -1.0 from the transcription start; weak evidence (automated inference based on similarity to consensus sequences; chip-seq evidence used in manual assertion). PMID 8107138, 26670385
- fiu (promoter fiup, sigma70): fiu, ferric catecholate outer membrane transporter Fiu
    repressor when bound to [2Fe-2S] cluster, site gcttatcaaaATTATTATCACTTTCacgagcacta at 12.0 from the transcription start; strong evidence (a person inferred or reviewed a computer inference of sequence function based on similarity to a consensus sequence.; chip-exo evidence used in manual assertion; high-throughput chip-exo evidence; high-throughput rna-seq evidence; chip-seq evidence used in manual assertion). PMID 25222563, 37026477, 37240425, 10411720, 26670385
    repressor when bound to [2Fe-2S] cluster, site tcgctccaagTGATAATGCTTATCAaaattattat at -6.0 from the transcription start; strong evidence (a person inferred or reviewed a computer inference of sequence function based on similarity to a consensus sequence.; chip-exo evidence used in manual assertion; high-throughput chip-exo evidence; chip-seq evidence used in manual assertion; high-throughput rna-seq evidence). PMID 25222563, 37026477, 37240425, 10411720, 26670385
    repressor when bound to [2Fe-2S] cluster, site agtgataatgCTTATCAAAATTATTatcactttca at 3.0 from the transcription start; strong evidence (a person inferred or reviewed a computer inference of sequence function based on similarity to a consensus sequence.; chip-exo evidence used in manual assertion; high-throughput chip-exo evidence; high-throughput rna-seq evidence; chip-seq evidence used in manual assertion). PMID 25222563, 37026477, 37240425, 10411720, 26670385, 841649
    repressor when bound to [2Fe-2S] cluster, site ataatgcttaTCAAAATTATTATCActttcacgag at 7.0 from the transcription start; strong evidence (chip-exo evidence used in manual assertion; a person inferred or reviewed a computer inference of sequence function based on similarity to a consensus sequence.; high-throughput chip-exo evidence; high-throughput rna-seq evidence; chip-seq evidence used in manual assertion). PMID 10411720, 25222563, 37026477, 37240425, 26670385
- exbBD (promoter exbBp, sigma70): exbB, Ton complex subunit ExbB; exbD, Ton complex subunit ExbD
    repressor when bound to [2Fe-2S] cluster, site gcagtatgcaAATAGTAATGAGAACGACTatcaattcga at -46.0 from the transcription start; strong evidence (automated inference based on similarity to consensus sequences; chip-exo evidence used in manual assertion; high-throughput rna-seq evidence; chip-seq evidence used in manual assertion). PMID 25222563, 37026477, 26670385, 10411720
    repressor when bound to [2Fe-2S] cluster, site caaatagtaaTGAGAACGACTATCAattcgacgtc at -40.0 from the transcription start; confirmed evidence (a person inferred or reviewed a computer inference of sequence function based on similarity to a consensus sequence.; binding of purified proteins; chip-exo evidence used in manual assertion; high-throughput chip-exo evidence; high-throughput chip-seq evidence; high-throughput rna-seq evidence; chip-seq evidence used in manual assertion). PMID 17921503, 25222563, 2670903, 37026477, 37240425, 26670385, 10411720
- exbD (promoter exbDp): exbD, Ton complex subunit ExbD
    repressor when bound to [2Fe-2S] cluster, site ctctgttagcAACGGCAATCGGCCTCGTGgcagcgattc at -46.0 from the transcription start; weak evidence (a person inferred or reviewed a computer inference of sequence function based on similarity to a consensus sequence.). PMID 2670903, 10411720
- nrdHIEF (promoter nrdHp, sigma70): nrdH, glutaredoxin-like protein NrdH; nrdI, dimanganese-tyrosyl radical cofactor maintenance flavodoxin NrdI; nrdE, ribonucleoside-diphosphate reductase 2 subunit α; nrdF, ribonucleoside-diphosphate reductase 2 subunit β
    repressor when bound to [2Fe-2S] cluster, site catatccaggGTAATTTCGACCACTATTTgctatatatt at -61.0 from the transcription start; strong evidence (automated inference based on similarity to consensus sequences; chip-exo evidence used in manual assertion; gene expression analysis; high-throughput rna-seq evidence). PMID 11101675, 21338418, 25222563, 37026477
- fes-ybdZ-entF-fepE (promoter fesp, sigma70): fes, ferric enterobactin esterase; ybdZ, enterobactin biosynthesis protein YbdZ; entF, apo-serine activating enzyme; fepE, polysaccharide co-polymerase family protein FepE
    repressor when bound to [2Fe-2S] cluster, site acgctattgcAAATGCAAATAGTTATCAATAatattatcaa at -21.0 from the transcription start; confirmed evidence (a person inferred or reviewed a computer inference of sequence function based on similarity to a consensus sequence.; binding of purified proteins; chip-exo evidence used in manual assertion; high-throughput chip-exo evidence; chip-seq evidence used in manual assertion; gene expression analysis; high-throughput rna-seq evidence). PMID 10411720, 15659676, 17921503, 21272324, 25222563, 32576675, 32813023, 37026477, 37240425, 26670385
    repressor when bound to [2Fe-2S] cluster, site agttatcaatAATATTATCAATATATTTCtgcaatcaat at -2.0 from the transcription start; confirmed evidence (a person inferred or reviewed a computer inference of sequence function based on similarity to a consensus sequence.; binding of purified proteins; chip-exo evidence used in manual assertion; high-throughput chip-exo evidence; gene expression analysis; high-throughput rna-seq evidence; chip-seq evidence used in manual assertion). PMID 10411720, 17921503, 21272324, 25222563, 32576675, 32813023, 37026477, 37240425, 26670385
    repressor when bound to [2Fe-2S] cluster, site tgcaaatgcaAATAGTTATCAATAATATTatcaatatat at -15.0 from the transcription start; confirmed evidence (a person inferred or reviewed a computer inference of sequence function based on similarity to a consensus sequence.; automated inference based on similarity to consensus sequences; binding of purified proteins; chip-exo evidence used in manual assertion; gene expression analysis; high-throughput rna-seq evidence; chip-seq evidence used in manual assertion). PMID 10411720, 15659676, 17921503, 21272324, 25222563, 32576675, 32813023, 37026477, 37240425, 26670385
    repressor when bound to [2Fe-2S] cluster, site tgcaaatagtTATCAATAATATTATCAATatatttctgc at -9.0 from the transcription start; confirmed evidence (a person inferred or reviewed a computer inference of sequence function based on similarity to a consensus sequence.; automated inference based on similarity to consensus sequences; binding of purified proteins; chip-exo evidence used in manual assertion; gene expression analysis; high-throughput rna-seq evidence; chip-seq evidence used in manual assertion). PMID 15659676, 21272324, 25222563, 32576675, 32813023, 37026477, 37240425, 26670385, 10411720, 17921503
    repressor when bound to [2Fe-2S] cluster, site gccattacgcTATTGCAAATGCAAATAGTtatcaataat at -28.0 from the transcription start; confirmed evidence (a person inferred or reviewed a computer inference of sequence function based on similarity to a consensus sequence.; automated inference based on similarity to consensus sequences; binding of purified proteins; chip-exo evidence used in manual assertion; gene expression analysis; high-throughput rna-seq evidence; chip-seq evidence used in manual assertion). PMID 11101675, 15659676, 21272324, 25222563, 32576675, 32813023, 37026477, 37240425, 9573216, 26670385, 10411720, 17921503, 8021177
- zinT (promoter zinTp, sigma70): zinT, metal-binding protein ZinT
    activator when bound to [2Fe-2S] cluster; weak evidence (gene expression analysis). PMID 12480884
- feoABC (promoter feoAp, sigma70): feoA, Fe(2+) transport protein A; feoB, Fe2+ transporter FeoB; feoC, Fe(2+) transport protein FeoC
    repressor when bound to [2Fe-2S] cluster, site tattgctgatAGAAACCATTCTCATTATCattgtgttgt at -17.0 from the transcription start; strong evidence (chip-exo evidence used in manual assertion; high-throughput chip-exo evidence; a person inferred or reviewed a computer inference of sequence function based on similarity to a consensus sequence.; high-throughput rna-seq evidence; gene expression analysis; chip-seq evidence used in manual assertion). PMID 25222563, 32576675, 37026477, 8407793, 26670385
- hmp (promoter hmpp, sigma38): hmp, nitric oxide dioxygenase
    repressor when bound to [2Fe-2S] cluster, site tataagatgcATTTGAGATACATCAATTAagatgcaaaa at 6.0 from the transcription start; weak evidence (author statement; a person inferred or reviewed a computer inference of sequence function based on similarity to a consensus sequence.; gene expression analysis; inferred from mutant phenotype). PMID 12475930, 17024490, 9852058
- katG (promoter katGp, sigma70): katG, catalase/hydroperoxidase HPI
    activator when bound to [2Fe-2S] cluster; weak evidence (inferred from expression pattern). PMID 15878120
- katE (promoter katEp, sigma38): katE, catalase HPII
    activator when bound to [2Fe-2S] cluster; weak evidence (inferred from expression pattern). PMID 15878120
- rpoS (promoter rpoSp, sigma70): rpoS, RNA polymerase sigma factor RpoS
    repressor when bound to [2Fe-2S] cluster; weak evidence (inferred from expression pattern; gene expression analysis). PMID 15878120, 21272324
